Reaction: 2 L-leucine (MNXM1106761) + L-tryptophan (MNXM741553) = Leucyl-Leucyl-Tryptophan (MNXM744766) + 2 H2O (WATER)
Mass and charge balanced.

The same reaction in each source database:
- BiGG: 2 L-Leucine + L-Tryptophan = 2 H2O H2O + Leucyl-Leucyl-Tryptophan

Names: Metabolism (Formation/Degradation) of LeuLeuTrp

Source identifiers: BiGG LEULEUTRPr
MetaNetX MNXR159167
